Equation: 4-nitrobenzoyl-CoA + 4 (S)-methylmalonyl-CoA + malonyl-CoA + 4 NADPH + 8 H(+) = demethylluteothin + 5 CO2 + 4 NADP(+) + 6 CoA + 3 H2O
Left side:
- 4-nitrobenzoyl-CoA [4-nitrobenzoyl-CoA(4−)]: CHEBI:142871; formula C28H35N8O19P3S, charge -4; SMILES CC(C)(COP(=O)([O-])OP(=O)([O-])OC[C@H]1O[C@@H](n2cnc3c(N)ncnc32)[C@H](O)[C@@H]1OP(=O)([O-])[O-])[C@@H](O)C(=O)NCCC(=O)NCCSC(=O)c1ccc([N+](=O)[O-])cc1
- malonyl-CoA [malonyl-CoA(5−)]: CHEBI:57384; formula C24H33N7O19P3S, charge -5; SMILES CC(C)(COP(=O)([O-])OP(=O)([O-])OC[C@H]1O[C@@H](n2cnc3c(N)ncnc32)[C@H](O)[C@@H]1OP(=O)([O-])[O-])[C@@H](O)C(=O)NCCC(=O)NCCSC(=O)CC(=O)[O-]
- 4 x (S)-methylmalonyl-CoA [(S)-methylmalonyl-CoA(5−)]: CHEBI:57327; formula C25H35N7O19P3S, charge -5; SMILES C[C@@H](C(=O)[O-])C(=O)SCCNC(=O)CCNC(=O)[C@H](O)C(C)(C)COP(=O)([O-])OP(=O)([O-])OC[C@H]1O[C@@H](n2cnc3c(N)ncnc32)[C@H](O)[C@@H]1OP(=O)([O-])[O-]
- 4 x NADPH [NADPH(4−)]: CHEBI:57783; formula C21H26N7O17P3, charge -4; SMILES NC(=O)C1=CN([C@@H]2O[C@H](COP(=O)([O-])OP(=O)([O-])OC[C@H]3O[C@@H](n4cnc5c(N)ncnc54)[C@H](OP(=O)([O-])[O-])[C@@H]3O)[C@@H](O)[C@H]2O)C=CC1
- 8 x H(+) [hydron]: CHEBI:15378; formula H, charge 1; SMILES [H+]
Right side:
- demethylluteothin [demethylluteothin(1−)]: CHEBI:142870; formula C21H22NO5, charge -1; SMILES CC(=C\c1ccc([N+](=O)[O-])cc1)/C=C(\C)CCc1oc([O-])c(C)c(=O)c1C
- 5 x CO2 [carbon dioxide]: CHEBI:16526; formula CO2, charge 0; SMILES O=C=O
- 4 x NADP(+) [NADP(3−)]: CHEBI:58349; formula C21H25N7O17P3, charge -3; SMILES NC(=O)c1ccc[n+]([C@@H]2O[C@H](COP(=O)([O-])OP(=O)([O-])OC[C@H]3O[C@@H](n4cnc5c(N)ncnc54)[C@H](OP(=O)([O-])[O-])[C@@H]3O)[C@@H](O)[C@H]2O)c1
- 6 x CoA [coenzyme A(4−)]: CHEBI:57287; formula C21H32N7O16P3S, charge -4; SMILES CC(C)(COP(=O)([O-])OP(=O)([O-])OC[C@H]1O[C@@H](n2cnc3c(N)ncnc32)[C@H](O)[C@@H]1OP(=O)([O-])[O-])[C@@H](O)C(=O)NCCC(=O)NCCS
- 3 x H2O [water]: CHEBI:15377; formula H2O, charge 0; SMILES O
Reaction SMILES (left to right): CC(C)(COP(=O)([O-])OP(=O)([O-])OC[C@H]1O[C@@H](N2C=NC3=C2N=CN=C3N)[C@H](O)[C@@H]1OP(=O)([O-])[O-])[C@@H](O)C(=O)NCCC(=O)NCCSC(=O)C1=CC=C([N+](=O)[O-])C=C1.C[C@@H](C(=O)[O-])C(=O)SCCNC(=O)CCNC(=O)[C@H](O)C(C)(C)COP(=O)([O-])OP(=O)([O-])OC[C@H]1O[C@@H](N2C=NC3=C2N=CN=C3N)[C@H](O)[C@@H]1OP(=O)([O-])[O-].C[C@@H](C(=O)[O-])C(=O)SCCNC(=O)CCNC(=O)[C@H](O)C(C)(C)COP(=O)([O-])OP(=O)([O-])OC[C@H]1O[C@@H](N2C=NC3=C2N=CN=C3N)[C@H](O)[C@@H]1OP(=O)([O-])[O-].C[C@@H](C(=O)[O-])C(=O)SCCNC(=O)CCNC(=O)[C@H](O)C(C)(C)COP(=O)([O-])OP(=O)([O-])OC[C@H]1O[C@@H](N2C=NC3=C2N=CN=C3N)[C@H](O)[C@@H]1OP(=O)([O-])[O-].C[C@@H](C(=O)[O-])C(=O)SCCNC(=O)CCNC(=O)[C@H](O)C(C)(C)COP(=O)([O-])OP(=O)([O-])OC[C@H]1O[C@@H](N2C=NC3=C2N=CN=C3N)[C@H](O)[C@@H]1OP(=O)([O-])[O-].CC(C)(COP(=O)([O-])OP(=O)([O-])OC[C@H]1O[C@@H](N2C=NC3=C2N=CN=C3N)[C@H](O)[C@@H]1OP(=O)([O-])[O-])[C@@H](O)C(=O)NCCC(=O)NCCSC(=O)CC(=O)[O-].NC(=O)C1=CN([C@@H]2O[C@H](COP(=O)([O-])OP(=O)([O-])OC[C@H]3O[C@@H](N4C=NC5=C4N=CN=C5N)[C@H](OP(=O)([O-])[O-])[C@@H]3O)[C@@H](O)[C@H]2O)C=CC1.NC(=O)C1=CN([C@@H]2O[C@H](COP(=O)([O-])OP(=O)([O-])OC[C@H]3O[C@@H](N4C=NC5=C4N=CN=C5N)[C@H](OP(=O)([O-])[O-])[C@@H]3O)[C@@H](O)[C@H]2O)C=CC1.NC(=O)C1=CN([C@@H]2O[C@H](COP(=O)([O-])OP(=O)([O-])OC[C@H]3O[C@@H](N4C=NC5=C4N=CN=C5N)[C@H](OP(=O)([O-])[O-])[C@@H]3O)[C@@H](O)[C@H]2O)C=CC1.NC(=O)C1=CN([C@@H]2O[C@H](COP(=O)([O-])OP(=O)([O-])OC[C@H]3O[C@@H](N4C=NC5=C4N=CN=C5N)[C@H](OP(=O)([O-])[O-])[C@@H]3O)[C@@H](O)[C@H]2O)C=CC1.[H+].[H+].[H+].[H+].[H+].[H+].[H+].[H+]>>CC1=C([O-])OC(CC/C(C)=C/C(C)=C/C2=CC=C([N+](=O)[O-])C=C2)=C(C)C1=O.O=C=O.O=C=O.O=C=O.O=C=O.O=C=O.NC(=O)C1=CC=C[N+]([C@@H]2O[C@H](COP(=O)([O-])OP(=O)([O-])OC[C@H]3O[C@@H](N4C=NC5=C4N=CN=C5N)[C@H](OP(=O)([O-])[O-])[C@@H]3O)[C@@H](O)[C@H]2O)=C1.NC(=O)C1=CC=C[N+]([C@@H]2O[C@H](COP(=O)([O-])OP(=O)([O-])OC[C@H]3O[C@@H](N4C=NC5=C4N=CN=C5N)[C@H](OP(=O)([O-])[O-])[C@@H]3O)[C@@H](O)[C@H]2O)=C1.NC(=O)C1=CC=C[N+]([C@@H]2O[C@H](COP(=O)([O-])OP(=O)([O-])OC[C@H]3O[C@@H](N4C=NC5=C4N=CN=C5N)[C@H](OP(=O)([O-])[O-])[C@@H]3O)[C@@H](O)[C@H]2O)=C1.NC(=O)C1=CC=C[N+]([C@@H]2O[C@H](COP(=O)([O-])OP(=O)([O-])OC[C@H]3O[C@@H](N4C=NC5=C4N=CN=C5N)[C@H](OP(=O)([O-])[O-])[C@@H]3O)[C@@H](O)[C@H]2O)=C1.CC(C)(COP(=O)([O-])OP(=O)([O-])OC[C@H]1O[C@@H](N2C=NC3=C2N=CN=C3N)[C@H](O)[C@@H]1OP(=O)([O-])[O-])[C@@H](O)C(=O)NCCC(=O)NCCS.CC(C)(COP(=O)([O-])OP(=O)([O-])OC[C@H]1O[C@@H](N2C=NC3=C2N=CN=C3N)[C@H](O)[C@@H]1OP(=O)([O-])[O-])[C@@H](O)C(=O)NCCC(=O)NCCS.CC(C)(COP(=O)([O-])OP(=O)([O-])OC[C@H]1O[C@@H](N2C=NC3=C2N=CN=C3N)[C@H](O)[C@@H]1OP(=O)([O-])[O-])[C@@H](O)C(=O)NCCC(=O)NCCS.CC(C)(COP(=O)([O-])OP(=O)([O-])OC[C@H]1O[C@@H](N2C=NC3=C2N=CN=C3N)[C@H](O)[C@@H]1OP(=O)([O-])[O-])[C@@H](O)C(=O)NCCC(=O)NCCS.CC(C)(COP(=O)([O-])OP(=O)([O-])OC[C@H]1O[C@@H](N2C=NC3=C2N=CN=C3N)[C@H](O)[C@@H]1OP(=O)([O-])[O-])[C@@H](O)C(=O)NCCC(=O)NCCS.CC(C)(COP(=O)([O-])OP(=O)([O-])OC[C@H]1O[C@@H](N2C=NC3=C2N=CN=C3N)[C@H](O)[C@@H]1OP(=O)([O-])[O-])[C@@H](O)C(=O)NCCC(=O)NCCS.[H]O[H].[H]O[H].[H]O[H]
Status: approved, chemically balanced.

Literature: PMID:22799266, PMID:14700630, PMID:15812854

Enzyme classification: EC 2.3.1.289, aureothin polyketide synthase system
Cross-references: MetaCyc RXN-20241; KEGG R12467
Rhea entry RHEA:58932.
